Organism: Klebsiella pneumoniae

Sub-pathway: D-glyceraldehyde 3-phosphate from glycerone phosphate
Step 1 of 1: Triosephosphate isomerase, gene tpiA, UniProt Q7X222, EC 5.3.1.1
  D-glyceraldehyde 3-phosphate = dihydroxyacetone phosphate [RHEA:18585]
  Location: Cytoplasm
  Evidence for the pathway: by sequence model

Sub-pathway: pyruvate from D-glyceraldehyde 3-phosphate
Step 1 of 5: Glyceraldehyde-3-phosphate dehydrogenase, gene gap, UniProt P24164, EC 1.2.1.12
  D-glyceraldehyde 3-phosphate + phosphate + NAD(+) = (2R)-3-phospho-glyceroyl phosphate + NADH + H(+) [RHEA:10300]
  Location: Cytoplasm
  Function: Catalyzes the oxidative phosphorylation of glyceraldehyde 3-phosphate (G3P) to 1,3-bisphosphoglycerate (BPG) using the cofactor NAD. The first reaction step involves the formation of a hemiacetal intermediate between G3P and a cysteine residue, and this hemiacetal intermediate is then oxidized to a thioester, with concomitant reduction of NAD to NADH. The reduced NADH is then exchanged with the second NAD, and the thioester is attacked by a nucleophilic inorganic phosphate to produce BPG.
  Evidence for the pathway: curator inference

Pathway: glycolysis (carbohydrate degradation) in Klebsiella pneumoniae.
